WIPF1: innate immunity interactions
Curated in InnateDB. Organism: Homo sapiens.

ALAS1 interacts with WIPF1 (physical association). two hybrid, PMID 25416956